BLA_0143 regulon
Bifidobacterium dentium Bd1, RegPrecise 3

Biological process: Carbohydrate metabolism
Regulator family: LacI
Regulator locus tag: BDP_0129
Regulog: BLA_0143 - Bifidobacteriaceae
Regulator type: Transcription factor
Size: 10 genes in 6 operons
Method: comparative genomics reconstruction; positions are relative to the first gene's start codon

Regulated operons:
- BDP_0134. Site: CTACTTAAGCGCTTAATATA at -110 (score 6). Genes: BDP_0134: alpha-galactosidase.
- SSF53850-PF04854. Site: TATATTAAGCGCTTAAGTAG at -98 (score 6). Genes: SSF53850 (BDP_0133): Periplasmic binding protein-like II superfamily; PF04854 (BDP_0132): Protein of unknown function, DUF624.
- BLA_0143. Site: TTAAGTAATCGCTTAAGTTC at -44 (score 5.1). Genes: BLA_0143 (BDP_0129): Transcriptional regulator, LacI family.
- BDP_0124. Site: TATCTTAACCGCTTCAGGAA at -30 (score 5.7). Genes: BDP_0124: Beta-glucosidase (EC 3.2.1.21).
- BDP_1538. Site: TGCATTAACCGCTTAAGTGA at -88 (score 5.7). Genes: BDP_1538: N-acylglucosamine 2-epimerase (EC 5.1.3.8).
- BDP_0125-BDP_0126-BDP_0127-bmnA. Site: CAACTTAAGCGCTTGACAAA at -162 (score 5.4). Genes: BDP_0125: ABC transport system, sugar-binding component; BDP_0126: ABC-type sugar transport system, permease component; BDP_0127: ABC-type sugar transport system, permease component; bmnA (BDP_0128): Beta-mannosidase (EC 3.2.1.25).
